Organism: Oryza sativa

Steps in order:

Step 1: Glutaminase
Inputs: L-Gln + H2O
Outputs: L-Glu + NH3
Location: cytosol
Enzyme or catalyst: glutaminase, glutaminase activity (EC 3.5.1.2)
Where:
  L-Gln = L-glutamine zwitterion
  L-Glu = L-glutamate(1-)
  glutaminase = any of LOC_Os02g47850 (CARA), LOC_Os06g15420 (Os06g0265000)
Next: step 2

Step 2: glutamate 5-kinase
L-glutamate is converted to L-glutamate-5-phosphate by enzymatic activity of glutamate 5-kinase.
Inputs: L-Glu + ATP
Outputs: L-glutamate-5-phosphate + ADP
Location: cytosol
Enzyme or catalyst: Glutamate 5-kinase/Glutamate-5-semialdehyde dehydrogenase (LOC_OS05G38150) (P5CS1), glutamate 5-kinase activity (EC 2.7.2.11)
Where:
  L-glutamate-5-phosphate = L-gamma-glutamyl phosphate
Follows, from another pathway: glutamate dehydrogenase (NADP+)
Next: step 3

Step 3: glutamate-5-semialdehyde dehydrogenase
L-glutamate-5-phosphate is converted to L-glutamate gamma-semialdehyde by enzymatic activity of glutamate-5-semialdehyde dehydrogenase.
Inputs: L-glutamate-5-phosphate + NADPH + H+
Outputs: L-Glu5S + Pi + NADP+
Location: cytosol
Enzyme or catalyst: Glutamate 5-kinase/Glutamate-5-semialdehyde dehydrogenase (LOC_OS05G38150) (P5CS1), glutamate-5-semialdehyde dehydrogenase (NADP+) activity (EC 1.2.1.41)
Where:
  L-Glu5S = L-glutamic 5-semialdehyde zwitterion
Next: step 5, step 8
Leads on, in another pathway, to: ornithine aminotransferase; L-glutamate gamma-semialdehyde->H2O+pyrroline 5-carboxylate

Step 4: arginase
Inputs: L-Arg + H2O
Outputs: L-Orn + Urea
Location: cytosol
Enzyme or catalyst: arginase (LOC_Os04g01590) (ARG1), arginase activity (EC 3.5.3.1)
Where:
  L-Arg = L-argininium(1+)
  L-Orn = L-ornithinium(1+)
Follows, from another pathway: Synthesis of Arginine from L-argininosuccinate
Next: step 6, step 5
Leads on, in another pathway, to: Conversion of L-Ornithine to L-citrulline; ornithine carbamoyltransferase; ornithine aminotransferase

Step 5: ornithine aminotransferase (L-glutamate-5-semialdehyde to L-ornithine)
L-glutamate gamma-semialdehyde is converted to L-ornithine by enzymatic activity of ornithine aminotransferase.
Inputs: L-Glu + L-Glu5S
Outputs: L-Orn + 2OG
Location: cytosol
Enzyme or catalyst: aminotransferase (LOC_OS03G44150) (OAT), L-ornithine transaminase activity (EC 2.6.1.13)
Where:
  2OG = 2-oxoglutarate(2-)
Follows, from another pathway: L-glutamate gamma-semialdehyde->H2O+pyrroline 5-carboxylate; citrullinase; ornithine carbamoyltransferase

Step 6: ornithine carbamoyltransferase (L-ornithine to L-citrulline)
L-ornithine is converted to L-Citrulline by enzymatic activity of ornithine carbamoyltransferase
Inputs: L-Orn + CAP
Outputs: L-Cit + Pi
Location: cytosol
Enzyme or catalyst: ornithine carbamoyltransferase (LOC_OS02G47590) (Os02g0704800), ornithine carbamoyltransferase activity (EC 2.1.3.3)
Where:
  CAP = carbamoyl phosphate(2-)
  L-Cit = L-citrulline zwitterion
Follows, from another pathway: Conversion of L-Gln to carbamoyl phosphate; Synthesis of L-Ornithine catalyzed by acetyltransferase; Synthesis of L-Ornithine catalyzed by deacetylase; arginine deiminase; ornithine aminotransferase

Step 7: Proline dehydrogenase
EC 1.5.99.8 for the enzyme proline dehydrogenase has been transferred by the Enzyme Commission. It is now listed as 1.5.5.2
Inputs: FAD + L-Pro
Outputs: FADH2 + 1PYR-5COOH
Location: mitochondrial matrix
Enzyme or catalyst: Proline dehydrogenase (Os10g0550900), proline dehydrogenase activity (EC 1.5.5.2)
Where:
  L-Pro = L-proline zwitterion
  1PYR-5COOH = (S)-1-pyrroline-5-carboxylate
Next: step 8
Leads on, in another pathway, to: 1-pyrroline-5-carboxylate dehydrogenase; L-glutamate gamma-semialdehyde->H2O+pyrroline 5-carboxylate

Step 8: pyrroline 5-carboxylate + H2O + H+> L-glutamate gamma-semialdehyde
spontaneous reaction
Inputs: pyrroline 5-carboxylate + H2O + H+
Outputs: L-Glu5S
Location: cytosol
Where:
  pyrroline 5-carboxylate = (S)-1-pyrroline-5-carboxylate
Follows, from another pathway: ornithine aminotransferase

Members (7): ARG1, CARA, OAT, Os02g0704800, Os06g0265000, Os10g0550900, P5CS1

Pathway: Citrulline biosynthesis
Plant Reactome R-OSA-1119495; GO: L-citrulline biosynthetic process (GO:0019240)

Parent pathway: Amino acid biosynthesis

Data source: RiceCyc